Pathway figure: Activation of PI3K/p110A in the Lung Mesenchyme Affects Branching Morphogenesis and Club Cell Differentiation
Paper: Activation of PI3K/p110α in the Lung Mesenchyme Affects Branching Morphogenesis and Club Cell Differentiation. Haiting Dai, et al. Front Cell Dev Biol. 2022;10:880206. PMC9168599, F8
Automatic matches of the figure's words to Homo sapiens gene names (unchecked): SOX9, FGF10, ISL1, HES1, PTEN

Caption: A simplified model illustrating PI3K/p110α signaling in mesenchymal lung development. Mesenchymal activation of PI3K/p110α promoted branching morphogenesis through the Isl1–Fgf10–Sox9 pathway, and regulated club cell differentiation by the Pten-Hes1 pathway.
